Heme O biosynthesis in Burkholderia lata (strain ATCC 17760 / DSM 23089 / LMG 22485 / NCIMB 9086 / R18194 / 383)

Class: Porphyrin-containing compound metabolism

Sub-pathway: heme O from protoheme
Step 1 of 1: Protoheme IX farnesyltransferase, gene ctaB (Bcep18194_A6167), UniProt Q39CQ5, EC 2.5.1.141
  heme b + (2E,6E)-farnesyl diphosphate + H2O = Fe(II)-heme o + diphosphate [RHEA:28070]
  Location: Cell inner membrane; Multi-pass membrane protein
  Evidence for the pathway: by sequence model
